Pathway figure: Neurodevelopmental Disorders in Patients With Complex Phenotypes and Potential Complex Genetic Basis Involving Non-Coding Genes, and Double CNVs
Paper: Neurodevelopmental Disorders in Patients With Complex Phenotypes and Potential Complex Genetic Basis Involving Non-Coding Genes, and Double CNVs. Martina Servetti, et al. Front Genet. 2021;12:732002. PMC8490884, F10
Possible Homo sapiens genes, matched automatically to the figure's text: NIPA2, GLRA3, INPP5A, GNAZ, NIPA1, SYNCRIP, ADCY5, ABHD4, RBFOX1, BUD13, SHOX, CYFIP1, LRRC40, PTPRD
Possible Mus musculus genes, matched automatically to the figure's text: Nipa2, Glra3, Inpp5a, Gnaz, Nipa1, Syncrip, Adcy5, Abhd4, Rbfox1, Bud13, Cyfip1, Lrrc40, Ptprd

Caption: Overview of biological processes and pathways involved in patients with CNV-genes acting according to double-hit model. The network depicts the protein-protein interactions (grey lines) revealed by STRING analysis (visualized by Cytoscape tool) on the basis of the enrichment obtained with GeneCodis4 tool. The Figure shows the enriched BP terms and KEGG pathways clustering the CNV-genes of the eight patients with known NDD genes (SFARI reported genes with score 1/2 and OMIM genes correlated to NDDs). The analysis shows that all eight patients have CNV-overlapped genes involved in two known NDD-associated biological processes, except patient IGGAC13, for whom the two implicated genes appeared in the same KEGG pathway. GO terms “neuron projection development”, “synaptic membrane adhesion”, “ion trasport”, “G-protein-coupled receptor signalling pathway” and “mRNA splicing” are shared by at least two different patients.
